Organism: Rhodospirillum rubrum ATCC 11170
Source: RegPrecise 3
Regulator type: RNA regulatory element
Size: 1 genes in 1 operons
Method: comparative genomics reconstruction; positions are relative to the first gene's start codon

Regulated operons:
- ribB. Element: CTTGTTCTCAGGGCA... at -304 (score 110.1). Genes: ribB (Rru_A2197): 3,4-dihydroxy-2-butanone 4-phosphate synthase.

Regulon: FMN regulon
Biological process: Riboflavin biosynthesis
Effector: Flavin mononucleotide
Regulator family: RF00050
Regulog: FMN - Rhodospirillales
